Calcium-dependent pathway
Key role of the endothelium in lung ischemia-reperfusion injury: What the clinician needs to know. Emmanuel BESNIER, et al. JHLT Open. 2026 May;12(NA). PMC12955690, F1

A Calcium-dependent pathway. Acetylcholine binds to its endothelial muscarinic receptor (RM3), leading to the activation of phospholipase C (PLC). PLC activation results in the hydrolysis of Phosphatidylinositol 4,5-bisphosphate, (PIP2)), thereby triggering the production of inositol trisphosphate (IP3). IP3 then mobilizes intracellular calcium stores from the endoplasmic reticulum (ER), leading to an increase in intracellular calcium concentration. This rise in calcium, through its binding to calmodulin (Cam), activates endothelial nitric oxide synthase (eNOS), resulting in NO production. The newly synthesized NO diffuses into the underlying layers of the endothelium and activates soluble guanylate cyclase (sGC) in the smooth muscle cells of the media. This activation catalyzes the conversion of GTP into cyclic GMP (cGMP), which subsequently activates protein kinase G (PKG). PKG reduces cytosolic free calcium levels and inhibits smooth muscle cell contraction by promoting myosin dephosphorylation, ultimately leading to vasodilation. B Calcium-independent pathway. eNOS activation is primarily induced by shear stress or blood flow. This process involves protein kinase–dependent pathways, notably the PI3K/Akt and protein kinase A (PKA) pathways, which phosphorylate eNOS and thereby regulate its activity. eNOS activation subsequently leads to NO production, inducing vascular smooth muscle relaxation

Text mining of the figure suggests these Homo sapiens genes: HSPG2, PLCE1, PLCZ1, PLCB1, PLCB2, PLCB3, PLCB4, PLCD1, PLCD3, PLCD4, PLCG1, PLCG2, NOS3, ENO4, MTG1, AKT1, AKT2, AKT3, PRKAR1A, PRKAR1B, PRKAR2A, PRKAR2B, PRKACA, PRKACB, PRKACG
